EGR1 mediates miR-203a suppress the hepatocellular carcinoma cells progression by targeting HOXD3 through EGFR signaling pathway
EGR1 mediates miR-203a suppress the hepatocellular carcinoma cells progression by targeting HOXD3 through EGFR signaling pathway. Lumin Wang, et al. Oncotarget. 2016 Jul 19;7(29):45302-45316. PMC5216724, F6

Expression of miR-203a downregulated the target genes of HOXD3. HOXD3 is essential for the activation of direct EGFR and indirect (p-ERK1/2 and p-AKT through PI3K or MAPK) signaling pathways in HCC cells.

Candidate Homo sapiens genes, from OCR of the figure and alias matching: EGFR, HOXD3, EGR1
Candidate Mus musculus genes, from OCR of the figure and alias matching: Egfr, Hoxd3, Egr1
